Pathway figure: Transcription-Repair Coupling Factor Mfd Prevents and Promotes Mutagenesis in a Context-Dependent Manner
Paper: The Transcription-Repair Coupling Factor Mfd Prevents and Promotes Mutagenesis in a Context-Dependent Manner. Laura A. Lindsey-Boltz, et al. Front Mol Biosci. 2021;8:668290. PMC8174841, F1

Caption: Model for the two nucleotide excision repair pathways in E. coli: general global repair (GGR) and transcription-coupled repair (TCR). UV light induces thymine dimers in DNA which are either directly recognized by UvrA2B in the GGR pathway or indirectly recognized by RNA polymerase (RNAP) in the TCR pathway. Elongating RNAP stalls when it encounters a dimer in the template strand and recruits the mutation frequency decline (Mfd) translocase, which, in turn, removes RNAP while recruiting UvrA2B. The two pathways then converge after these initial damage-recognition steps, and UvrA2 dissociates, leaving a stable preincision complex consisting of UvrB bound to damaged DNA, which now has an altered structure. UvrC is recruited to generate the coupled dual incisions, and UvrD removes UvrC and the damaged oligonucleotide. Repair is completed by synthesis and ligation of the repair patch by DNA polymerase I (PolI) and DNA ligase, respectively.
